MNXR109269: R04983

Reaction: S-adenosyl-L-homocysteine (MNXM1102167) + 2-methoxy-5-methyl-6-all-trans-hexaprenyl-1,4-benzoquinone (MNXM1370509) + H(+) (MNXM1) = S-adenosyl-L-methionine (MNXM1363767) + 2-methoxy-6-all-trans-hexaprenyl-1,4-benzoquinone (MNXM1370739)
Mass and charge balanced.
Compounds:
- S-adenosyl-L-homocysteine (MNXM1102167; chebi:57856), C14H20N6O5S, charge 0, SMILES NC1=NC=NC2=C1N=CN2[C@@H]1O[C@H](CSCC[C@H]([NH3+])C(=O)[O-])[C@@H](O)[C@H]1O
- 2-methoxy-5-methyl-6-all-trans-hexaprenyl-1,4-benzoquinone (MNXM1370509; chebi:28711), C38H56O3, charge 0, SMILES COC1=CC(=O)C(C)=C(C/C=C(\C)CC/C=C(\C)CC/C=C(\C)CC/C=C(\C)CC/C=C(\C)CCC=C(C)C)C1=O
- H(+) (MNXM1; mnx:PROTON), H, charge 1, SMILES [H+]
- S-adenosyl-L-methionine (MNXM1363767; chebi:59789), C15H23N6O5S, charge 1, SMILES C[S+](CC[C@H]([NH3+])C(=O)[O-])C[C@H]1O[C@@H](N2C=NC3=C2N=CN=C3N)[C@H](O)[C@@H]1O
- 2-methoxy-6-all-trans-hexaprenyl-1,4-benzoquinone (MNXM1370739; chebi:27752), C37H54O3, charge 0, SMILES COC1=CC(=O)C=C(C/C=C(\C)CC/C=C(\C)CC/C=C(\C)CC/C=C(\C)CC/C=C(\C)CCC=C(C)C)C1=O
EC numbers: 2.1.1.201 (2-methoxy-6-polyprenyl-1,4-benzoquinol methylase)

The same reaction in each source database:
- ModelSEED rxn03391 (R04983; 2-hexaprenyl-6-methoxy-1,4-benzoquinone methyltransferase): S-Adenosyl-L-methionine + 2-Hexaprenyl-6-methoxy-1,4-benzoquinone = S-Adenosyl-homocysteine + H+ + 2-Hexaprenyl-3-methyl-6-methoxy-1,4-benzoquinone
- ModelSEED rxn30327 (2-hexaprenyl-6-methoxy-1,4-benzoquinone methyltransferase, mitochondrial; 2-hexaprenyl-6-methoxy-1,4-benzoquinone methyltransferase; 2HPMBQMTm): S-Adenosyl-L-methionine + 2-Hexaprenyl-6-methoxy-1,4-benzoquinone = S-Adenosyl-homocysteine + H+ + 2-Hexaprenyl-3-methyl-6-methoxy-1,4-benzoquinone
